Compound: UDP-2-acetamido-2,3-dideoxy-3-{[(3R)-3-hydroxyacyl]amino}-alpha-D-glucopyranose
KEGG compound C22428
Also called: UDP-3-N-[(3R)-3-hydroxyacyl]-GlcNAc3N

Properties
  Formula: C20H31N4O18P2R

Reactions
  (3R)-3-Hydroxyacyl-[acyl-carrier protein] + UDP-2-acetamido-3-amino-2,3-dideoxy-alpha-D-glucopyranose <=> Acyl-carrier protein + UDP-2-acetamido-2,3-dideoxy-3-{[(3R)-3-hydroxyacyl]amino}-alpha-D-glucopyranose (R12931, EC 2.3.1.305)

Comment
  Generic compound in reaction hierarchy

Cross-references
  PubChem: 497619787
